7 reactions in ModelSEED biochemistry, ordered through shared intermediates.

1. rxn02288 | Uroporphyrinogen-III carboxy-lyase | 4 H+ + UroporphyrinogenIII => 4 CO2 + CoproporphyrinogenIII | EC 4.1.1.37
2. rxn02303 | Coproporphyrinogen:oxygen oxidoreductase(decarboxylating) | O2 + 2 H+ + CoproporphyrinogenIII => 2 H2O + 2 CO2 + ProtoporphyrinogenIX | EC 1.3.3.3
3. rxn02304 | protoporphyrinogen-IX:oxygen oxidoreductase | 3 O2 + 2 ProtoporphyrinogenIX <=> 6 H2O + 2 Protoporphyrin | EC 1.3.3.4
4. rxn00224 | protoheme ferro-lyase (protoporphyrin-forming) | Protoporphyrin + Fe+2 <=> Heme + 2 H+ | EC 4.99.1.1
5. rxn04704 | coproporphyrinogen-III:S-adenosyl-L-methionine oxidoreductase(decarboxylating) | 2 S-Adenosyl-L-methionine + CoproporphyrinogenIII <=> 2 CO2 + 2 L-Methionine + ProtoporphyrinogenIX + 2 5'-Deoxyadenosine | EC 1.3.98.3, 1.3.99.22
6. rxn20627 | protoporphyrinogen oxidase | 3 O2 + ProtoporphyrinogenIX <=> 3 H2O2 + Protoporphyrin | EC 1.3.3.4
7. rxn26364 | protoporphyrinogen IX:menaquinone oxidoreductase | ProtoporphyrinogenIX + 3 Menaquinones <=> Protoporphyrin + 3 Menaquinols | EC 1.3.5.3

Name of this MetaCyc pathway: superpathway of heme b biosynthesis from uroporphyrinogen-III
Classes: Heme b Biosynthesis; Heme Biosynthesis; Porphyrin Compound Biosynthesis; Cofactor, Prosthetic Group, Electron Carrier, and Vitamin Biosynthesis
Contains: heme b biosynthesis I (aerobic); heme b biosynthesis II (anaerobic)